Cardenolides
Homo sapiens, Comparative Toxicogenomics Database, MeSH D002298

Interactions in context:
- Cardenolides inhibits the reaction [ABCB1 protein results in increased transport of quinidinium] (PMID 23104431)
